N-(9Z-octadecenoyl)-(2S)-hydroxyglycine (cpd38267) in ModelSEED biochemistry

formula C20H36NO4, charge -1; SMILES CCCCCCCC/C=C\CCCCCCCC(=O)N[C@@H](O)C(=O)[O-]; InChIKey QFZBGCAHQGWTGN-VJIACCKLSA-M

ChEBI 142696

Formed in:
- O2 + 2 L-Ascorbate + N-(9Z-octadecenoyl)glycine => H2O + 2 H+ + 2 Ascorbate radical + N-(9Z-octadecenoyl)-(2S)-hydroxyglycine (rxn54505)
Consumed in:
- N-(9Z-octadecenoyl)-(2S)-hydroxyglycine <=> Glyoxalate + Oleamide (rxn54514)